N6-(D-glucosyl)-L-lysine (cpd46880) in ModelSEED biochemistry

formula C12H25N2O7, charge 1, mass 309.339; SMILES [NH3+][C@@H](CCCC[NH2+][C@@H]1[C@@H](O)[C@H](O)[C@@H](CO)O[C@H]1O)C(=O)[O-]; InChIKey IGBBBLSQXFDCHI-MIDKXNQYSA-O

Synonyms: glucoselysine; glucosyllysine

MetaCyc CPD-21707

Formed in:
- L-Lysine + D-Fructose <=> H2O + N6-(D-glucosyl)-L-lysine (rxn59893)
Consumed in:
- H+ [inside] + PTSH-PHOSPHORYLATED [inside] + N6-(D-glucosyl)-L-lysine [outside] <=> Protein-Histidines [inside] + N6-(6-phospho-D-glucosyl)-L-lysine [inside] (rxn58396)